Pathway figure: Factors and Pathways Modulating Endothelial Cell Senescence in Vascular Aging
Paper: Factors and Pathways Modulating Endothelial Cell Senescence in Vascular Aging. Hyun Jung Hwang, et al. Int J Mol Sci. 2022 Sep;23(17):10135. PMC9456027, F2
Automatic matches of the figure's words to Homo sapiens gene names (unchecked): MIR217, SIRT6, SIRT1, IGFBP3, FOXO3, IGFBP5, IGFBP1, FGF21

Caption: Molecular mechanism mediating endothelial cell senescence and vascular aging. SIRT1 protects against endothelial dysfunction by deacetylating eNOS and increasing endothelial NO bioavailability. SIRT1 also protects vascular inflammation by suppressing NF-κB signaling and exerts anti-oxidant action by increasing Foxo and down-regulating p66shc. Under conditions of age-related overexpression, miR-217 suppresses SIRT1 production. Klotho increases MnSOD activity and NO availability by negatively downregulating IGF-1 signaling. H2O2 induces endothelial cell (EC) senescence via downregulation of SIRT6 levels. SIRT6 deficiency raises the expression of endothelial proinflammatory cytokines and increases NF-κB transcriptional activity. Increased oxidative stress due to NRF2 deficiency promotes EC senescence. mTORC1 increases EC senescence through the PI3K/AKT pathway and mTORC2 induces EC senescence by suppressing NRF2 production via the AKT/GSK-3β/CEBPα signaling pathway. IGFBP1 and IGFBP5 induce senescence in HUVECs through AKT or p53-dependent mechanism. IGFBP3 promotes EC senescence by inhibiting the SIRT1-Foxo axis, ARB inhibits Ang II-induced EC senescence, and FGF21 represses EC senescence via inhibiting p53 signaling pathway in an AMPK-dependent manner.
